icariin
Homo sapiens, Comparative Toxicogenomics Database, MeSH C056599

Icariin results in increased expression of mRNA:
- PGR, TFF1 (PMID 15541416)
- BMP2 (PMID 15724410)
- NLRP3 (PMID 35532261)
- NOS3 (PMID 17499557)
- SIRT1 (PMID 25472572)

Icariin results in increased expression of protein:
- IL1B, NLRP3 (PMID 35532261)
- SIRT1 (PMID 25472572)

Icariin results in decreased activity of protein:
- SLCO1B3, SLCO2B1 (PMID 24265111)
- PDE5A (PMID 18778098)

Icariin results in increased cleavage of protein:
- CASP1 (PMID 35532261)

Icariin results in decreased expression of mRNA:
- MIR223 (PMID 35532261)

Icariin analog results in decreased activity of protein:
- PDE5A (PMID 18778098)

Icariin results in increased activity of protein:
- RELA (PMID 17499557)

Interactions in context:
- icariin inhibits the reaction [[Oxygen co-treated with Oxygen deficiency] results in decreased expression of BCL2 protein] (PMID 25472572)
- icariin inhibits the reaction [[Oxygen co-treated with Oxygen deficiency] results in increased expression of BCL2L11 protein] (PMID 25472572)
- icariin inhibits the reaction [[Oxygen co-treated with Oxygen deficiency] results in increased acetylation of and results in increased expression of FOXO3 protein] (PMID 25472572)
- Niacinamide inhibits the reaction [icariin inhibits the reaction [[Oxygen co-treated with Oxygen deficiency] results in increased acetylation of and results in increased expression of FOXO3 protein]] (PMID 25472572)
- icariin inhibits the reaction [Fatty Acids, Nonesterified results in increased expression of IL1B protein] (PMID 37888945)
- MIR206 affects the reaction [icariin inhibits the reaction [Fatty Acids, Nonesterified results in increased expression of IL1B protein]] (PMID 37888945)
- icariin inhibits the reaction [Fatty Acids, Nonesterified results in increased expression of IL6 protein] (PMID 37888945)
- MIR206 affects the reaction [icariin inhibits the reaction [Fatty Acids, Nonesterified results in increased expression of IL6 protein]] (PMID 37888945)
- icariin inhibits the reaction [Fatty Acids, Nonesterified results in decreased expression of MIR206 mRNA] (PMID 37888945)
- icariin promotes the reaction [NOS3 protein results in increased chemical synthesis of Nitric Oxide] (PMID 17499557)
- icariin results in increased expression of and results in increased activity of NOS3 protein (PMID 17499557)
- Fulvestrant inhibits the reaction [icariin results in increased expression of PGR mRNA] (PMID 15541416)
- icariin inhibits the reaction [[Oxygen co-treated with Oxygen deficiency] results in decreased expression of SIRT1 protein] (PMID 25472572)
- Niacinamide inhibits the reaction [icariin inhibits the reaction [[Oxygen co-treated with Oxygen deficiency] results in decreased expression of SIRT1 protein]] (PMID 25472572)
- [icariin results in decreased activity of SLCO1B3 protein] which results in decreased uptake of Sincalide (PMID 24265111)
- [icariin results in decreased activity of SLCO2B1 protein] which results in decreased uptake of estrone sulfate (PMID 24265111)
- icariin inhibits the reaction [[Oxygen co-treated with Oxygen deficiency] results in decreased expression of SOD2 protein] (PMID 25472572)
- Fulvestrant inhibits the reaction [icariin results in increased expression of TFF1 mRNA] (PMID 15541416)

Effects on cell and tissue processes:
- icariin inhibits the reaction [[Oxygen co-treated with Oxygen deficiency] results in increased apoptotic process], in Caco-2 Cells (PMID 25472572)
- Niacinamide inhibits the reaction [icariin inhibits the reaction [[Oxygen co-treated with Oxygen deficiency] results in increased apoptotic process]], in Caco-2 Cells (PMID 25472572)
- icariin inhibits the reaction [[Oxygen co-treated with Oxygen deficiency] results in decreased cell population proliferation], in Caco-2 Cells (PMID 25472572)
- icariin results in decreased cellular metabolic process, in Stomach, Cell Line, Tumor (PMID 35532261)
- icariin inhibits the reaction [Fatty Acids, Nonesterified results in increased lipid droplet formation], in Hep G2 Cells (PMID 37888945)
- MIR206 affects the reaction [icariin inhibits the reaction [Fatty Acids, Nonesterified results in increased lipid droplet formation]], in Hep G2 Cells (PMID 37888945)
- icariin inhibits the reaction [[Oxygen co-treated with Oxygen deficiency] results in increased reactive oxygen species metabolic process], in Caco-2 Cells (PMID 25472572)
- Niacinamide inhibits the reaction [icariin inhibits the reaction [[Oxygen co-treated with Oxygen deficiency] results in increased reactive oxygen species metabolic process]], in Caco-2 Cells (PMID 25472572)
